Caption: The flow chart of animal experiments. N=10 for per groups. SD, standard diet; HFD, high-fat diet; STZ, streptozotocin; CON, control; DM, diabetes mellitus; SHAM, sham operation; SG, sleeve gastrectomy.
Paper: Sleeve Gastrectomy Ameliorates Diabetes-Induced Cardiac Hypertrophy Correlates With the MAPK Signaling Pathway. Qian Xu, et al. Front Physiol. 2021;12:785799. PMC8631968, F1
Pathway figure: Sleeve Gastrectomy Ameliorates Diabetes-Induced Cardiac Hypertrophy Correlates With the MAPK Signaling Pathway
